# Shroom
Organism: Homo sapiens
Source: UniProt family, family

Members (4):
1. SHROOM1, SHROOM2, SHROOM3, SHROOM4